# References for The Metal-Induced Synthetic Beta Barrel Porin (MISBB) Family (TC 1.D.104)

Yamagami, M., T. Sawada, and M. Fujita. (2018). Synthetic β-Barrel by Metal-Induced Folding and Assembly. J. Am. Chem. Soc. 140: 8644-8647.